One subsystem of OptFlux repository model iCyc792, a genome-scale metabolic model of an organism that the file does not name: 11 reactions and 11 genes.
The model file names no subsystems; reactions are grouped by the subsystem or pathway that their identifiers have in BiGG, VMH, KEGG or MetaCyc, so a group may be only a fragment of its pathway.

reaction | equation | compartment | EC | gene rule | PMID
1-(5-Phospho-D-ribosyl)-ATP:pyrophosphate phosphoribosyl-transferase | ATP + PRPP -> PPi + Phosphoribosyl-ATP | cytosol | 2.4.2.17 | PCC7424_5072 and PCC7424_0509 | -
Phosphoribosyl-ATP pyrophosphohydrolase | H2O + Phosphoribosyl-ATP -> H+ + PPi + Phosphoribosyl-AMP | cytosol | 3.6.1.31 | PCC7424_2968 | -
1-(5-phospho-D-ribosyl)-AMP 1,6-hydrolase | H2O + H+ + Phosphoribosyl-AMP -> phosphoribosylformiminoaicar-phosphate | cytosol | 3.5.4.19 | PCC7424_2968 | -
N-(5'-Phospho-D-ribosylformimino)-5-amino-1- | phosphoribosylformiminoaicar-phosphate -> phosphoribulosylformimino-AICAR-phosphate | cytosol | 5.3.1.16 | PCC7424_4950 | -
Imidazole-glycerol-3-phosphate synthase | L-Glutamine + phosphoribulosylformimino-AICAR-phosphate -> L-Glutamate + H+ + D-erythro-imidazol-glycerol-phosphate + AICAR | cytosol | 2.4.2.-, 4.1.3.-, 4.3.2.10 | PCC7424_1555 and PCC7424_3570 | -
5-Amino-2-oxopentanoate:2-oxoglutarate aminotransferase | L-Glutamate + imidazole acetol-phosphate -> 2-Oxoglutarate + H+ + L-histidinol-phosphate | cytosol | 2.6.1.9 | PCC7424_4240 | -
L-Histidinol-phosphate phosphohydrolase | H2O + L-histidinol-phosphate -> H+ + Phosphate + L-Histidinol | cytosol | 3.1.3.15 | PCC7424_0429 | -
L-Histidinol:NAD+ oxidoreductase | NAD + L-Histidinol <-> NADH + H+ + L-Histidinal | cytosol | 1.1.1.23 | PCC7424_2689 or PCC7424_0738 | -
L-Histidinal:NAD+ oxidoreductase | H2O + NAD + L-Histidinal -> NADH + 2 H+ + L-Histidine | cytosol | 1.1.1.23 | PCC7424_2689 or PCC7424_0738 | -
D-erythro-1-(Imidazol-4-yl)glycerol 3-phosphate hydro-lyase | H+ + D-erythro-imidazol-glycerol-phosphate -> H2O + imidazole acetol-phosphate | cytosol | 4.2.1.19 | PCC7424_0429 | -
N-Formyl-L-aspartate amidohydrolase | H2O + N-Formyl-L-aspartate <-> L-Aspartate + Formate | cytosol | 3.5.1.15 | PCC7424_3769 | -

Subsystem: Histidine metabolism